Chlordan (part 2 of 3)
Gadus morhua, Comparative Toxicogenomics Database, MeSH D002706

- [Aroclors co-treated with Hydrocarbons, Chlorinated co-treated with Hexachlorocyclohexane co-treated with Toxaphene co-treated with Chlordan] results in decreased expression of FNBP4 mRNA (PMID 37528559)
- [Aroclors co-treated with Hydrocarbons, Chlorinated co-treated with Hexachlorocyclohexane co-treated with Toxaphene co-treated with Chlordan] results in decreased expression of FTCD mRNA (PMID 37528559)
- [Aroclors co-treated with Hydrocarbons, Chlorinated co-treated with Hexachlorocyclohexane co-treated with Toxaphene co-treated with Chlordan] results in increased expression of FYCO1A mRNA (PMID 37528559)
- [Aroclors co-treated with Hydrocarbons, Chlorinated co-treated with Hexachlorocyclohexane co-treated with Toxaphene co-treated with Chlordan] results in increased expression of G3BP1 mRNA (PMID 37528559)
- [Aroclors co-treated with Hydrocarbons, Chlorinated co-treated with Hexachlorocyclohexane co-treated with Toxaphene co-treated with Chlordan] results in decreased expression of GALT mRNA (PMID 37528559)
- [Aroclors co-treated with Hydrocarbons, Chlorinated co-treated with Hexachlorocyclohexane co-treated with Toxaphene co-treated with Chlordan] results in decreased expression of GAMT mRNA (PMID 37528559)
- [Aroclors co-treated with Hydrocarbons, Chlorinated co-treated with Hexachlorocyclohexane co-treated with Toxaphene co-treated with Chlordan] results in increased expression of GCLC mRNA (PMID 37528559)
- [Aroclors co-treated with Hydrocarbons, Chlorinated co-treated with Hexachlorocyclohexane co-treated with Toxaphene co-treated with Chlordan] results in increased expression of GCN1 mRNA (PMID 37528559)
- [Aroclors co-treated with Hydrocarbons, Chlorinated co-treated with Hexachlorocyclohexane co-treated with Toxaphene co-treated with Chlordan] results in increased expression of GDI1 mRNA (PMID 37528559)
- [Aroclors co-treated with Hydrocarbons, Chlorinated co-treated with Hexachlorocyclohexane co-treated with Toxaphene co-treated with Chlordan] results in increased expression of GDPD1 mRNA (PMID 37528559)
- [Aroclors co-treated with Hydrocarbons, Chlorinated co-treated with Hexachlorocyclohexane co-treated with Toxaphene co-treated with Chlordan] results in increased expression of GFPT1 mRNA (PMID 37528559)
- [Aroclors co-treated with Hydrocarbons, Chlorinated co-treated with Hexachlorocyclohexane co-treated with Toxaphene co-treated with Chlordan] results in decreased expression of GKUP mRNA (PMID 37528559)
- [Aroclors co-treated with Hydrocarbons, Chlorinated co-treated with Hexachlorocyclohexane co-treated with Toxaphene co-treated with Chlordan] results in increased expression of GNPAT mRNA (PMID 37528559)
- [Aroclors co-treated with Hydrocarbons, Chlorinated co-treated with Hexachlorocyclohexane co-treated with Toxaphene co-treated with Chlordan] results in increased expression of GNSA mRNA (PMID 37528559)
- [Aroclors co-treated with Hydrocarbons, Chlorinated co-treated with Hexachlorocyclohexane co-treated with Toxaphene co-treated with Chlordan] results in increased expression of GNSB mRNA (PMID 37528559)
- [Aroclors co-treated with Hydrocarbons, Chlorinated co-treated with Hexachlorocyclohexane co-treated with Toxaphene co-treated with Chlordan] results in increased expression of GOLGA2 mRNA (PMID 37528559)
- [Aroclors co-treated with Hydrocarbons, Chlorinated co-treated with Hexachlorocyclohexane co-treated with Toxaphene co-treated with Chlordan] results in increased expression of GORASP1 mRNA (PMID 37528559)
- [Aroclors co-treated with Hydrocarbons, Chlorinated co-treated with Hexachlorocyclohexane co-treated with Toxaphene co-treated with Chlordan] results in decreased expression of GRAMD1C mRNA (PMID 37528559)
- [Aroclors co-treated with Hydrocarbons, Chlorinated co-treated with Hexachlorocyclohexane co-treated with Toxaphene co-treated with Chlordan] results in increased expression of GSPT1L mRNA (PMID 37528559)
- [Aroclors co-treated with Hydrocarbons, Chlorinated co-treated with Hexachlorocyclohexane co-treated with Toxaphene co-treated with Chlordan] results in decreased expression of GTF2B mRNA (PMID 37528559)
- [Aroclors co-treated with Hydrocarbons, Chlorinated co-treated with Hexachlorocyclohexane co-treated with Toxaphene co-treated with Chlordan] results in increased expression of HDAC1 mRNA (PMID 37528559)
- [Aroclors co-treated with Hydrocarbons, Chlorinated co-treated with Hexachlorocyclohexane co-treated with Toxaphene co-treated with Chlordan] results in decreased expression of HDHD2 mRNA (PMID 37528559)
- [Aroclors co-treated with Hydrocarbons, Chlorinated co-treated with Hexachlorocyclohexane co-treated with Toxaphene co-treated with Chlordan] results in increased expression of HEATR1 mRNA (PMID 37528559)
- [Aroclors co-treated with Hydrocarbons, Chlorinated co-treated with Hexachlorocyclohexane co-treated with Toxaphene co-treated with Chlordan] results in increased expression of HERPUD1 mRNA (PMID 37528559)
- [Aroclors co-treated with Hydrocarbons, Chlorinated co-treated with Hexachlorocyclohexane co-treated with Toxaphene co-treated with Chlordan] results in increased expression of HMGCS1 mRNA (PMID 37528559)
- [Aroclors co-treated with Hydrocarbons, Chlorinated co-treated with Hexachlorocyclohexane co-treated with Toxaphene co-treated with Chlordan] results in decreased expression of HSD17B14 mRNA (PMID 37528559)
- [Aroclors co-treated with Hydrocarbons, Chlorinated co-treated with Hexachlorocyclohexane co-treated with Toxaphene co-treated with Chlordan] results in increased expression of HSPA5 mRNA (PMID 37528559)
- [Aroclors co-treated with Hydrocarbons, Chlorinated co-treated with Hexachlorocyclohexane co-treated with Toxaphene co-treated with Chlordan] results in increased expression of HSPA9 mRNA (PMID 37528559)
- [Aroclors co-treated with Hydrocarbons, Chlorinated co-treated with Hexachlorocyclohexane co-treated with Toxaphene co-treated with Chlordan] results in decreased expression of HSPB7 mRNA (PMID 37528559)
- [Aroclors co-treated with Hydrocarbons, Chlorinated co-treated with Hexachlorocyclohexane co-treated with Toxaphene co-treated with Chlordan] results in increased expression of HSPD1 mRNA (PMID 37528559)
- [Aroclors co-treated with Hydrocarbons, Chlorinated co-treated with Hexachlorocyclohexane co-treated with Toxaphene co-treated with Chlordan] results in increased expression of HYOU1 mRNA (PMID 37528559)
- [Aroclors co-treated with Hydrocarbons, Chlorinated co-treated with Hexachlorocyclohexane co-treated with Toxaphene co-treated with Chlordan] results in increased expression of IARS1 mRNA (PMID 37528559)
- [Aroclors co-treated with Hydrocarbons, Chlorinated co-treated with Hexachlorocyclohexane co-treated with Toxaphene co-treated with Chlordan] results in increased expression of IFI30A mRNA (PMID 37528559)
- [Aroclors co-treated with Hydrocarbons, Chlorinated co-treated with Hexachlorocyclohexane co-treated with Toxaphene co-treated with Chlordan] results in decreased expression of IKBKB mRNA (PMID 37528559)
- [Aroclors co-treated with Hydrocarbons, Chlorinated co-treated with Hexachlorocyclohexane co-treated with Toxaphene co-treated with Chlordan] results in decreased expression of ILKAP mRNA (PMID 37528559)
- [Aroclors co-treated with Hydrocarbons, Chlorinated co-treated with Hexachlorocyclohexane co-treated with Toxaphene co-treated with Chlordan] results in increased expression of IMPDH1B mRNA (PMID 37528559)
- [Aroclors co-treated with Hydrocarbons, Chlorinated co-treated with Hexachlorocyclohexane co-treated with Toxaphene co-treated with Chlordan] results in decreased expression of INPP5B mRNA (PMID 37528559)
- [Aroclors co-treated with Hydrocarbons, Chlorinated co-treated with Hexachlorocyclohexane co-treated with Toxaphene co-treated with Chlordan] results in decreased expression of INTS3 mRNA (PMID 37528559)
- [Aroclors co-treated with Hydrocarbons, Chlorinated co-treated with Hexachlorocyclohexane co-treated with Toxaphene co-treated with Chlordan] results in increased expression of IPO4 mRNA (PMID 37528559)
- [Aroclors co-treated with Hydrocarbons, Chlorinated co-treated with Hexachlorocyclohexane co-treated with Toxaphene co-treated with Chlordan] results in decreased expression of ITFG2 mRNA (PMID 37528559)
- [Aroclors co-treated with Hydrocarbons, Chlorinated co-treated with Hexachlorocyclohexane co-treated with Toxaphene co-treated with Chlordan] results in decreased expression of ITK mRNA (PMID 37528559)
- [Aroclors co-treated with Hydrocarbons, Chlorinated co-treated with Hexachlorocyclohexane co-treated with Toxaphene co-treated with Chlordan] results in increased expression of ITPKA mRNA (PMID 37528559)
- [Aroclors co-treated with Hydrocarbons, Chlorinated co-treated with Hexachlorocyclohexane co-treated with Toxaphene co-treated with Chlordan] results in decreased expression of KHDC4 mRNA (PMID 37528559)
- [Aroclors co-treated with Hydrocarbons, Chlorinated co-treated with Hexachlorocyclohexane co-treated with Toxaphene co-treated with Chlordan] results in decreased expression of KIF7 mRNA (PMID 37528559)
- [Aroclors co-treated with Hydrocarbons, Chlorinated co-treated with Hexachlorocyclohexane co-treated with Toxaphene co-treated with Chlordan] results in increased expression of KPNB1 mRNA (PMID 37528559)
- [Aroclors co-treated with Hydrocarbons, Chlorinated co-treated with Hexachlorocyclohexane co-treated with Toxaphene co-treated with Chlordan] results in increased expression of LARS1B mRNA (PMID 37528559)
- [Aroclors co-treated with Hydrocarbons, Chlorinated co-treated with Hexachlorocyclohexane co-treated with Toxaphene co-treated with Chlordan] results in decreased expression of LCK mRNA (PMID 37528559)
- [Aroclors co-treated with Hydrocarbons, Chlorinated co-treated with Hexachlorocyclohexane co-treated with Toxaphene co-treated with Chlordan] results in decreased expression of LDHD mRNA (PMID 37528559)
- [Aroclors co-treated with Hydrocarbons, Chlorinated co-treated with Hexachlorocyclohexane co-treated with Toxaphene co-treated with Chlordan] results in decreased expression of LEPR mRNA (PMID 37528559)
- [Aroclors co-treated with Hydrocarbons, Chlorinated co-treated with Hexachlorocyclohexane co-treated with Toxaphene co-treated with Chlordan] results in increased expression of LIPEB mRNA (PMID 37528559)
- [Aroclors co-treated with Hydrocarbons, Chlorinated co-treated with Hexachlorocyclohexane co-treated with Toxaphene co-treated with Chlordan] results in increased expression of LMNB2 mRNA (PMID 37528559)
- [Aroclors co-treated with Hydrocarbons, Chlorinated co-treated with Hexachlorocyclohexane co-treated with Toxaphene co-treated with Chlordan] results in increased expression of LRPAP1 mRNA (PMID 37528559)
- [Aroclors co-treated with Hydrocarbons, Chlorinated co-treated with Hexachlorocyclohexane co-treated with Toxaphene co-treated with Chlordan] results in decreased expression of LRR1 mRNA (PMID 37528559)
- [Aroclors co-treated with Hydrocarbons, Chlorinated co-treated with Hexachlorocyclohexane co-treated with Toxaphene co-treated with Chlordan] results in decreased expression of MAN2C1 mRNA (PMID 37528559)
- [Aroclors co-treated with Hydrocarbons, Chlorinated co-treated with Hexachlorocyclohexane co-treated with Toxaphene co-treated with Chlordan] results in increased expression of MANF mRNA (PMID 37528559)
- [Aroclors co-treated with Hydrocarbons, Chlorinated co-treated with Hexachlorocyclohexane co-treated with Toxaphene co-treated with Chlordan] results in increased expression of MARS1 mRNA (PMID 37528559)
- [Aroclors co-treated with Hydrocarbons, Chlorinated co-treated with Hexachlorocyclohexane co-treated with Toxaphene co-treated with Chlordan] results in increased expression of MDH1AB mRNA (PMID 37528559)
- [Aroclors co-treated with Hydrocarbons, Chlorinated co-treated with Hexachlorocyclohexane co-treated with Toxaphene co-treated with Chlordan] results in increased expression of ME2 mRNA (PMID 37528559)
- [Aroclors co-treated with Hydrocarbons, Chlorinated co-treated with Hexachlorocyclohexane co-treated with Toxaphene co-treated with Chlordan] results in increased expression of MECR mRNA (PMID 37528559)
- [Aroclors co-treated with Hydrocarbons, Chlorinated co-treated with Hexachlorocyclohexane co-treated with Toxaphene co-treated with Chlordan] results in decreased expression of METTL14 mRNA (PMID 37528559)
- [Aroclors co-treated with Hydrocarbons, Chlorinated co-treated with Hexachlorocyclohexane co-treated with Toxaphene co-treated with Chlordan] results in decreased expression of MIA2 mRNA (PMID 37528559)
- [Aroclors co-treated with Hydrocarbons, Chlorinated co-treated with Hexachlorocyclohexane co-treated with Toxaphene co-treated with Chlordan] results in increased expression of MLEC mRNA (PMID 37528559)
- [Aroclors co-treated with Hydrocarbons, Chlorinated co-treated with Hexachlorocyclohexane co-treated with Toxaphene co-treated with Chlordan] results in increased expression of MOB1A mRNA (PMID 37528559)
- [Aroclors co-treated with Hydrocarbons, Chlorinated co-treated with Hexachlorocyclohexane co-treated with Toxaphene co-treated with Chlordan] results in increased expression of MPHOSPH10 mRNA (PMID 37528559)
- [Aroclors co-treated with Hydrocarbons, Chlorinated co-treated with Hexachlorocyclohexane co-treated with Toxaphene co-treated with Chlordan] results in increased expression of MRPL12 mRNA (PMID 37528559)
- [Aroclors co-treated with Hydrocarbons, Chlorinated co-treated with Hexachlorocyclohexane co-treated with Toxaphene co-treated with Chlordan] results in decreased expression of MRS2 mRNA (PMID 37528559)
- [Aroclors co-treated with Hydrocarbons, Chlorinated co-treated with Hexachlorocyclohexane co-treated with Toxaphene co-treated with Chlordan] results in increased expression of MTDH mRNA (PMID 37528559)
- [Aroclors co-treated with Hydrocarbons, Chlorinated co-treated with Hexachlorocyclohexane co-treated with Toxaphene co-treated with Chlordan] results in decreased expression of MTHFSD mRNA (PMID 37528559)
- [Aroclors co-treated with Hydrocarbons, Chlorinated co-treated with Hexachlorocyclohexane co-treated with Toxaphene co-treated with Chlordan] results in increased expression of MTR mRNA (PMID 37528559)
- [Aroclors co-treated with Hydrocarbons, Chlorinated co-treated with Hexachlorocyclohexane co-treated with Toxaphene co-treated with Chlordan] results in increased expression of MYBBP1A mRNA (PMID 37528559)
- [Aroclors co-treated with Hydrocarbons, Chlorinated co-treated with Hexachlorocyclohexane co-treated with Toxaphene co-treated with Chlordan] results in decreased expression of MYOG mRNA (PMID 37528559)
- [Aroclors co-treated with Hydrocarbons, Chlorinated co-treated with Hexachlorocyclohexane co-treated with Toxaphene co-treated with Chlordan] results in increased expression of NAPSA mRNA (PMID 37528559)
- [Aroclors co-treated with Hydrocarbons, Chlorinated co-treated with Hexachlorocyclohexane co-treated with Toxaphene co-treated with Chlordan] results in increased expression of NAT10 mRNA (PMID 37528559)
- [Aroclors co-treated with Hydrocarbons, Chlorinated co-treated with Hexachlorocyclohexane co-treated with Toxaphene co-treated with Chlordan] results in increased expression of NEU1 mRNA (PMID 37528559)
- [Aroclors co-treated with Hydrocarbons, Chlorinated co-treated with Hexachlorocyclohexane co-treated with Toxaphene co-treated with Chlordan] results in increased expression of NIFK mRNA (PMID 37528559)
- [Aroclors co-treated with Hydrocarbons, Chlorinated co-treated with Hexachlorocyclohexane co-treated with Toxaphene co-treated with Chlordan] results in decreased expression of NIT1 mRNA (PMID 37528559)
- [Aroclors co-treated with Hydrocarbons, Chlorinated co-treated with Hexachlorocyclohexane co-treated with Toxaphene co-treated with Chlordan] results in increased expression of NLE1 mRNA (PMID 37528559)
- [Aroclors co-treated with Hydrocarbons, Chlorinated co-treated with Hexachlorocyclohexane co-treated with Toxaphene co-treated with Chlordan] results in increased expression of NOC3L mRNA (PMID 37528559)
- [Aroclors co-treated with Hydrocarbons, Chlorinated co-treated with Hexachlorocyclohexane co-treated with Toxaphene co-treated with Chlordan] results in increased expression of NOD1 mRNA (PMID 37528559)
- [Aroclors co-treated with Hydrocarbons, Chlorinated co-treated with Hexachlorocyclohexane co-treated with Toxaphene co-treated with Chlordan] results in increased expression of NOP2 mRNA (PMID 37528559)
- [Aroclors co-treated with Hydrocarbons, Chlorinated co-treated with Hexachlorocyclohexane co-treated with Toxaphene co-treated with Chlordan] results in increased expression of NPC2 mRNA (PMID 37528559)
- [Aroclors co-treated with Hydrocarbons, Chlorinated co-treated with Hexachlorocyclohexane co-treated with Toxaphene co-treated with Chlordan] results in increased expression of NPM3 mRNA (PMID 37528559)
- [Aroclors co-treated with Hydrocarbons, Chlorinated co-treated with Hexachlorocyclohexane co-treated with Toxaphene co-treated with Chlordan] results in decreased expression of NR1H4 mRNA (PMID 37528559)
- [Aroclors co-treated with Hydrocarbons, Chlorinated co-treated with Hexachlorocyclohexane co-treated with Toxaphene co-treated with Chlordan] results in decreased expression of NT5C2B mRNA (PMID 37528559)
- [Aroclors co-treated with Hydrocarbons, Chlorinated co-treated with Hexachlorocyclohexane co-treated with Toxaphene co-treated with Chlordan] results in decreased expression of NT5DC2 mRNA (PMID 37528559)
- [Aroclors co-treated with Hydrocarbons, Chlorinated co-treated with Hexachlorocyclohexane co-treated with Toxaphene co-treated with Chlordan] results in increased expression of NUP205 mRNA (PMID 37528559)
- [Aroclors co-treated with Hydrocarbons, Chlorinated co-treated with Hexachlorocyclohexane co-treated with Toxaphene co-treated with Chlordan] results in decreased expression of OGT.1 mRNA (PMID 37528559)
- [Aroclors co-treated with Hydrocarbons, Chlorinated co-treated with Hexachlorocyclohexane co-treated with Toxaphene co-treated with Chlordan] results in increased expression of OPA1 mRNA (PMID 37528559)
- [Aroclors co-treated with Hydrocarbons, Chlorinated co-treated with Hexachlorocyclohexane co-treated with Toxaphene co-treated with Chlordan] results in increased expression of OSTM1 mRNA (PMID 37528559)
- [Aroclors co-treated with Hydrocarbons, Chlorinated co-treated with Hexachlorocyclohexane co-treated with Toxaphene co-treated with Chlordan] results in decreased expression of OTOR mRNA (PMID 37528559)
- [Aroclors co-treated with Hydrocarbons, Chlorinated co-treated with Hexachlorocyclohexane co-treated with Toxaphene co-treated with Chlordan] results in increased expression of OTUD6B mRNA (PMID 37528559)
- [Aroclors co-treated with Hydrocarbons, Chlorinated co-treated with Hexachlorocyclohexane co-treated with Toxaphene co-treated with Chlordan] results in increased expression of PA2G4B mRNA (PMID 37528559)
- [Aroclors co-treated with Hydrocarbons, Chlorinated co-treated with Hexachlorocyclohexane co-treated with Toxaphene co-treated with Chlordan] results in increased expression of PAPSS1 mRNA (PMID 37528559)
- [Aroclors co-treated with Hydrocarbons, Chlorinated co-treated with Hexachlorocyclohexane co-treated with Toxaphene co-treated with Chlordan] results in increased expression of PCNA mRNA (PMID 37528559)
- [Aroclors co-treated with Hydrocarbons, Chlorinated co-treated with Hexachlorocyclohexane co-treated with Toxaphene co-treated with Chlordan] results in increased expression of PDIA3 mRNA (PMID 37528559)
- [Aroclors co-treated with Hydrocarbons, Chlorinated co-treated with Hexachlorocyclohexane co-treated with Toxaphene co-treated with Chlordan] results in increased expression of PDIA4 mRNA (PMID 37528559)
- [Aroclors co-treated with Hydrocarbons, Chlorinated co-treated with Hexachlorocyclohexane co-treated with Toxaphene co-treated with Chlordan] results in increased expression of PDIA6 mRNA (PMID 37528559)
- [Aroclors co-treated with Hydrocarbons, Chlorinated co-treated with Hexachlorocyclohexane co-treated with Toxaphene co-treated with Chlordan] results in decreased expression of PDPR mRNA (PMID 37528559)
- [Aroclors co-treated with Hydrocarbons, Chlorinated co-treated with Hexachlorocyclohexane co-treated with Toxaphene co-treated with Chlordan] results in increased expression of PEA15 mRNA (PMID 37528559)
- [Aroclors co-treated with Hydrocarbons, Chlorinated co-treated with Hexachlorocyclohexane co-treated with Toxaphene co-treated with Chlordan] results in increased expression of PHACTR2 mRNA (PMID 37528559)
- [Aroclors co-treated with Hydrocarbons, Chlorinated co-treated with Hexachlorocyclohexane co-treated with Toxaphene co-treated with Chlordan] results in increased expression of PIGU mRNA (PMID 37528559)
- [Aroclors co-treated with Hydrocarbons, Chlorinated co-treated with Hexachlorocyclohexane co-treated with Toxaphene co-treated with Chlordan] results in decreased expression of PLA2G6 mRNA (PMID 37528559)
- [Aroclors co-treated with Hydrocarbons, Chlorinated co-treated with Hexachlorocyclohexane co-treated with Toxaphene co-treated with Chlordan] results in decreased expression of PLCE1 mRNA (PMID 37528559)
- [Aroclors co-treated with Hydrocarbons, Chlorinated co-treated with Hexachlorocyclohexane co-treated with Toxaphene co-treated with Chlordan] results in increased expression of PLD2 mRNA (PMID 37528559)
- [Aroclors co-treated with Hydrocarbons, Chlorinated co-treated with Hexachlorocyclohexane co-treated with Toxaphene co-treated with Chlordan] results in increased expression of PLK3 mRNA (PMID 37528559)
- [Aroclors co-treated with Hydrocarbons, Chlorinated co-treated with Hexachlorocyclohexane co-treated with Toxaphene co-treated with Chlordan] results in increased expression of PMPCA mRNA (PMID 37528559)
- [Aroclors co-treated with Hydrocarbons, Chlorinated co-treated with Hexachlorocyclohexane co-treated with Toxaphene co-treated with Chlordan] results in increased expression of POLR3A mRNA (PMID 37528559)
- [Aroclors co-treated with Hydrocarbons, Chlorinated co-treated with Hexachlorocyclohexane co-treated with Toxaphene co-treated with Chlordan] results in increased expression of POLR3B mRNA (PMID 37528559)
- [Aroclors co-treated with Hydrocarbons, Chlorinated co-treated with Hexachlorocyclohexane co-treated with Toxaphene co-treated with Chlordan] results in increased expression of POLR3C mRNA (PMID 37528559)
- [Aroclors co-treated with Hydrocarbons, Chlorinated co-treated with Hexachlorocyclohexane co-treated with Toxaphene co-treated with Chlordan] results in increased expression of PPARG mRNA (PMID 37528559)
- [Aroclors co-treated with Hydrocarbons, Chlorinated co-treated with Hexachlorocyclohexane co-treated with Toxaphene co-treated with Chlordan] results in decreased expression of PPAT mRNA (PMID 37528559)
- [Aroclors co-treated with Hydrocarbons, Chlorinated co-treated with Hexachlorocyclohexane co-treated with Toxaphene co-treated with Chlordan] results in increased expression of PPP5C mRNA (PMID 37528559)
- [Aroclors co-treated with Hydrocarbons, Chlorinated co-treated with Hexachlorocyclohexane co-treated with Toxaphene co-treated with Chlordan] results in increased expression of PRKCSH mRNA (PMID 37528559)
- [Aroclors co-treated with Hydrocarbons, Chlorinated co-treated with Hexachlorocyclohexane co-treated with Toxaphene co-treated with Chlordan] results in increased expression of PRMT5 mRNA (PMID 37528559)
- [Aroclors co-treated with Hydrocarbons, Chlorinated co-treated with Hexachlorocyclohexane co-treated with Toxaphene co-treated with Chlordan] results in increased expression of PRMT7 mRNA (PMID 37528559)
- [Aroclors co-treated with Hydrocarbons, Chlorinated co-treated with Hexachlorocyclohexane co-treated with Toxaphene co-treated with Chlordan] results in increased expression of PRPF19 mRNA (PMID 37528559)
- [Aroclors co-treated with Hydrocarbons, Chlorinated co-treated with Hexachlorocyclohexane co-treated with Toxaphene co-treated with Chlordan] results in increased expression of PRPS1B mRNA (PMID 37528559)
- [Aroclors co-treated with Hydrocarbons, Chlorinated co-treated with Hexachlorocyclohexane co-treated with Toxaphene co-treated with Chlordan] results in increased expression of PSAP mRNA (PMID 37528559)
- [Aroclors co-treated with Hydrocarbons, Chlorinated co-treated with Hexachlorocyclohexane co-treated with Toxaphene co-treated with Chlordan] results in decreased expression of PSD2 mRNA (PMID 37528559)
- [Aroclors co-treated with Hydrocarbons, Chlorinated co-treated with Hexachlorocyclohexane co-treated with Toxaphene co-treated with Chlordan] results in increased expression of PSMC4 mRNA (PMID 37528559)
- [Aroclors co-treated with Hydrocarbons, Chlorinated co-treated with Hexachlorocyclohexane co-treated with Toxaphene co-treated with Chlordan] results in increased expression of PSMD12 mRNA (PMID 37528559)
- [Aroclors co-treated with Hydrocarbons, Chlorinated co-treated with Hexachlorocyclohexane co-treated with Toxaphene co-treated with Chlordan] results in increased expression of PTPA mRNA (PMID 37528559)
- [Aroclors co-treated with Hydrocarbons, Chlorinated co-treated with Hexachlorocyclohexane co-treated with Toxaphene co-treated with Chlordan] results in decreased expression of PTPN21 mRNA (PMID 37528559)
- [Aroclors co-treated with Hydrocarbons, Chlorinated co-treated with Hexachlorocyclohexane co-treated with Toxaphene co-treated with Chlordan] results in increased expression of QARS1 mRNA (PMID 37528559)
